# ERT1 regulon

Organism: Saccharomyces cerevisiae S288c
Source: YEASTRACT+
Targets: 313 genes: 124 with DNA binding evidence, 200 with expression evidence, 11 with both
Sign: positive means that the factor raises the gene's expression

Chip-on-chip (direct evidence; Gasmi 2014, PMID 25123508). Strain S288c. Condition: Rich media with ethanol. Genes bound (31):
VID24, YPC1, ADR1, GAT1, QCR6, PYC1, PMA1, FMP48, MPC3, LSC2, OPI1, IMA5, HXT8, SFC1, HAP4, PHD1, MAE1, PTR2, SFP1, RPM2, HXT2, GID8, ICY1, AQR1, ATO2,
DIP5, TKL1, PET9, QDR3, YBR182C-A, SPO24

EMSA (direct evidence; Gasmi 2014, PMID 25123508). Strain S288c. Genes bound (2):
PCK1, PDC1

Chip-on-chip (direct evidence; Gasmi 2014, PMID 25123508). Strain S288c. Condition: Rich media with glucose. Genes bound (1):
FBP1

ChIP-exo (direct evidence; Holland 2019, PMID 30976803). Strain CEN.PK 113-5D. Condition: Cells were cultivated in chemostats in nitrogen limited medium with a dilution rate of 0.1 h-1 at 30.C. Samples were collected after steady state was achieved for 48-60 h. Genes bound (5):
VID24, SND3, PCK1, NRD1, DFR1

EMSA (direct evidence; PMID 38109318). Condition: in vitro. Genes bound (2):
HAP4, PDC1

ChIP-exo (direct evidence; Holland 2019, PMID 30976803). Strain CEN.PK 113-5D. Condition: Cells were cultivated in chemostats in anaerobic glucose limited medium with a dilution rate of 0.1 h-1 at 30.C. Samples were collected after steady state was achieved for 48-60 h. Genes bound (95):
VID24, SND3, RPB5, EHT1, YPC1, ADY2, HSP30, RPN4, SNQ2, IPT1, GIS1, ADR1, PRP28, PEX5, RSC3, MRPL35, PDR15, SNA2, PRB1, SOM1, GLY1, PMP2, GTT3, FRS2, GAT1,
MDJ1, SDS23, RME1, YAP1802, MPC3, LSC2, TNA1, OPI1, OYE2, POG1, VHR1, IMA5, MNN4, ASK1, SFK1, MAE1, PCK1, TPO1, SSA2, SPT8, ERG3, CHA4, PUT1, HAP1, HRI1,
NUP2, FKS1, CIS1, FBP1, DUS3, SFP1, RPM2, CYB2, ERG6, YAP1, AAC1, FET3, SCS7, ZWF1, PDR16, ESBP6, AQR1, ATO2, PHO91, ACC1, TIM23, RCF2, ARE2, PHM7, CIN5,
BAG7, PDR5, DFR1, MCH5, FAA1, DIP5, KES1, POC4, GIP3, ISU1, LGE1, LEE1, TKL1, YAT1, ECM13, YBL029C-A, QDR3, TEC1, CMC4, SPO24

ChIP-exo (direct evidence; Holland 2019, PMID 30976803). Strain CEN.PK 113-5D. Condition: Cells were cultivated in chemostats in ethanol limited medium with a dilution rate of 0.1 h-1 at 30.C. Samples were collected after steady state was achieved for 48-60 h. Genes bound (43):
VID24, SND3, SNQ2, ADR1, PRP28, PEX5, RSC3, MRPL35, ATO3, PDR15, PRB1, SOM1, GLY1, FRS2, QCR6, YAP1802, MPC3, LSC2, OPI1, IMD2, VHR1, IMA5, MAE1, PCK1, TPO1,
SPT8, ERG3, GIS3, NUP2, FBP1, RPM2, DCP2, MLS1, AQR1, MDH2, TRM13, PDR5, TKL1, YBL029C-A, QDR3, REG2, LSO2, CMC4

ChIP-exo (direct evidence; Holland 2019, PMID 30976803). Strain CEN.PK 113-5D. Condition: Cells were cultivated in chemostats in respiratory glucose limited medium with a dilution rate of 0.1 h-1 at 30.C. Samples were collected after steady state was achieved for 48-60 h. Genes bound (63):
VID24, SND3, HSP30, SNQ2, IPT1, ADR1, PRP28, PEX5, RSC3, MRPL35, PDR15, SNA2, PRB1, SOM1, GLY1, VMA3, FRS2, GAT1, MDJ1, RME1, LSC2, TNA1, OPI1, POG1, VHR1,
IMA5, HIT1, MNN4, CWP2, MAE1, PCK1, TPO1, SPT8, ERG3, CHA4, NUP2, FKS1, FBP1, DUS3, SFP1, RPM2, HXT2, SCS7, PDR16, ESBP6, DCP2, MLS1, AQR1, ATO2, RCF2,
MDH2, TRM13, PHM7, PDR5, DFR1, GIP3, ISU1, HAA1, TKL1, YBL029C-A, QDR3, CMC4, SPO24

Microarray analysis - WT vs TF Deletion (indirect evidence; Reimand 2010, PMID 20385592). Strain BY4741; S288C; R1158. Condition: Standard YPD conditions Dataset ewxtracted from The Longhorn Array Database (LAD). Transcription factor gene deletion. Genes negatively regulated (41):
PHO5, VID24, YBR116C, ADH7, PHM6, RGA2, YFL015C, ZRT1, NIF3, OLE1, CAF130, YGR151C, ATF2, YHR095W, PHO12, RPB3, TMA22, NTA1, YKL030W, MAE1, AIM29, IRC19, YLR255C, TAF8, ARG80,
ALF1, AAH1, AQR1, YNL040W, EFM6, YNR071C, IZH4, IZH2, UIP4, CSR2, MSF1, YAR070C, PHO11, ECM2, NET1, LOH1

Microarray analysis - WT vs TF Deletion (indirect evidence; Reimand 2010, PMID 20385592). Strain BY4741; S288C; R1158. Condition: Standard YPD conditions Dataset ewxtracted from The Longhorn Array Database (LAD). Transcription factor gene deletion. Genes positively regulated (159):
FES1, TPS1, TYR1, OM14, ERT1, GPX2, SOL2, YCX1, YDL172C, RDI1, QRI7, ARP2, YDL023C, GCV1, IPT1, GIS1, GRX3, TAF12, SWI5, SSY1, UME6, YDR209C, AHA1, RMD5, YEL023C,
SMB1, YER079W, MDJ1, QCR6, ERJ5, RAI1, AIM14, PEX14, ARC1, USE1, OCH1, YGR011W, MCY1, TIM21, YGR117C, YGR137W, RTS3, YGR219W, PUP2, HUA1, ARG4, YCK1, CRP1, RPN10, UBP7,
AYR1, ARC15, AGE2, GVP36, DOT5, SGN1, YIR016W, ATP12, ERG20, FBP26, ASF1, COX16, CYC1, JSN1, ADD66, MRP8, MDH1, ASK1, PHD1, UGP1, CAP1, VPS1, THI73, SED5, MLO50,
SHM2, ICT1, SRN2, RNH203, TOS4, CPR6, DCS1, YLR294C, LSM3, NBP1, GTR1, YOX1, TAF11, MIX17, ADI1, SOK2, MOT3, HFD1, ADE17, SIP5, FDO1, FPY1, ADD37, HSC82, MRPS17,
VTI1, TAF9, PET111, YKU70, PRE5, ZIM17, BXI1, PCL1, RHO5, BNI5, CUZ1, MIC27, OCA1, RHO2, YNL058C, YNL057W, COX5A, SIS1, GRE2, MCH4, ATG19, PRE6, OPI10, PET127, STI1,
LPL1, CYT1, CDC21, VPS17, SPR1, BFR1, HIS3, RPN8, DSE3, MBF1, FAA1, SNX3, SCP1, CUB1, HSP82, OXR1, ATP4, RGL1, TIM50, LGE1, SWI1, MRPL51, KRE6, ADE1, SHP1,
PIN4, SEC17, RRT1, HHT1, ETR1, MRX18, YBR071W, UBC4, APQ13

Systematic name: YBR239C
Product: Ert1p
